Pathway figure: Conceptual schematic of an integrated therapeutic strategy targeting the epigenetic-metabolic axis in thyroid cancer (TC)
Paper: The molecular mechanisms and potential therapeutic implications of the crosstalk between DNA methylation and metabolic reprogramming in thyroid cancer. Tianying Zhang, et al. Cell Death Discov. 2026;12(NA). PMC12966297, F4
Automatic matches of the figure's words to Homo sapiens gene names (unchecked): CTLA4, HK2, CPT1A, CTNNB1, CDK4
Automatic matches of the figure's words to Mus musculus gene names (unchecked): Ctla4, Hk2, mct1, Mtor, Scd1, Cpt1a, Ctnnb1, Cdk4

Caption: a The integrated strategy synergistically combines epigenetic modulators, metabolic inhibitors, and signaling pathway blockers. Representative agents include DNMT inhibitors (e.g., decitabine), metabolic drugs targeting glycolysis, lipogenesis, and glutaminase (e.g., 2-DG, A939572, CB-839), and kinase inhibitors against BRAF, MEK, and mTOR (e.g., dabrafenib, trametinib, everolimus). These are often used together with immune checkpoint inhibitors such as pembrolizumab to remodel the tumor microenvironment. b DNA methyltransferase inhibitors (e.g., decitabine) act primarily by inhibiting DNMT1. This reverses aberrant promoter hypermethylation of key tumor suppressor and thyroid function genes, including RASSF1A, PTEN, and NIS, leading to their re-expression and resulting in cell cycle arrest and apoptosis. Combining them with HDAC inhibitors (e.g., sodium butyrate) significantly enhances this redifferentiation effect. Data Source: [20, 36, 94, 142, 156, 157]. Created with BioRender.com
